Causal activity model. Organism: Homo sapiens.

1. protein serine/threonine kinase activity, enabled by AKT1 [PMID 23512198]
   input: RAC1 [PMID 23512198]
   occurs in: cytoplasm [PMID 19203586]
   part of: positive regulation of proteasomal ubiquitin-dependent protein catabolic process [PMID 23512198]
   provides input for step 2 (FBXL19 ubiquitin-like ligase-substrate adaptor activity) [PMID 23512198]
2. ubiquitin-like ligase-substrate adaptor activity, enabled by FBXL19 [PMID 23512198]
   input: RAC1 [PMID 23512198]
   occurs in: cytoplasm [PMID 23512198]
   part of: proteasome-mediated ubiquitin-dependent protein catabolic process [PMID 23512198]
   indirectly negatively regulates (-) step 3 (RAC1 GTPase activity) [PMID 23512198]
3. GTPase activity, enabled by RAC1 [PMID 19787194]
   occurs in: cytoplasm [PMID 19625648]
   part of: cell migration [PMID 23512198]

Gene products: AKT1, FBXL19, RAC1

Model: FBXL19-mediated degradation of RAC1 (Human)